Organism: Streptomyces avermitilis (strain ATCC 31267 / DSM 46492 / JCM 5070 / NBRC 14893 / NCIMB 12804 / NRRL 8165 / MA-4680)

Member: Proteasome-associated ATPase, gene arc (SAV_6677), UniProt Q828J2
  Function: ATPase which is responsible for recognizing, binding, unfolding and translocation of pupylated proteins into the bacterial 20S proteasome core particle. May be essential for opening the gate of the 20S proteasome via an interaction with its C-terminus, thereby allowing substrate entry and access to the site of proteolysis. Thus, the C-termini of the proteasomal ATPase may function like a 'key in a lock' to induce gate opening and therefore regulate proteolysis.
  Evidence for the pathway: by sequence model
Member: Pup--protein ligase, gene pafA (SAV_6685), UniProt Q828I4, EC 6.3.1.19
  ATP + [prokaryotic ubiquitin-like protein]-L-glutamate + [protein]-L-lysine = ADP + phosphate + N(6)-([prokaryotic ubiquitin-like protein]-gamma-L-glutamyl)-[protein]-L-lysine.
  Function: Catalyzes the covalent attachment of the prokaryotic ubiquitin-like protein modifier Pup to the proteasomal substrate proteins, thereby targeting them for proteasomal degradation. This tagging system is termed pupylation. The ligation reaction involves the side-chain carboxylate of the C-terminal glutamate of Pup and the side-chain amino group of a substrate lysine.
  Evidence for the pathway: by sequence model
Member: Proteasome subunit alpha, gene prcA (SAV_6682), UniProt Q828I7
  Regulation: The formation of the proteasomal ATPase ARC-20S proteasome complex, likely via the docking of the C-termini of ARC into the intersubunit pockets in the alpha-rings, may trigger opening of the gate for substrate entry. Interconversion between the open-gate and close-gate conformations leads to a dynamic regulation of the 20S proteasome proteolysis activity.
  Location: Cytoplasm
  Function: Component of the proteasome core, a large protease complex with broad specificity involved in protein degradation.
  Evidence for the pathway: by sequence model
Member: Proteasome subunit beta 1, gene prcB1 (SAV_2812), UniProt Q82JE3, EC 3.4.25.1
  Cleavage of peptide bonds with very broad specificity.
  Regulation: The formation of the proteasomal ATPase ARC-20S proteasome complex, likely via the docking of the C-termini of ARC into the intersubunit pockets in the alpha-rings, may trigger opening of the gate for substrate entry. Interconversion between the open-gate and close-gate conformations leads to a dynamic regulation of the 20S proteasome proteolysis activity.
  Location: Cytoplasm
  Evidence for the pathway: by sequence model
Member: Proteasome subunit beta 2, gene prcB2 (SAV_6681), UniProt Q828I8, EC 3.4.25.1
  Cleavage of peptide bonds with very broad specificity.
  Regulation: The formation of the proteasomal ATPase ARC-20S proteasome complex, likely via the docking of the C-termini of ARC into the intersubunit pockets in the alpha-rings, may trigger opening of the gate for substrate entry. Interconversion between the open-gate and close-gate conformations leads to a dynamic regulation of the 20S proteasome proteolysis activity.
  Location: Cytoplasm
  Function: Component of the proteasome core, a large protease complex with broad specificity involved in protein degradation.
  Evidence for the pathway: by sequence model
Member: Prokaryotic ubiquitin-like protein Pup, gene pup (SAV_6679), UniProt Q828J0
  Function: Protein modifier that is covalently attached to lysine residues of substrate proteins, thereby targeting them for proteasomal degradation. The tagging system is termed pupylation.
  Evidence for the pathway: by sequence model

Pathway: proteasomal Pup-dependent pathway (protein degradation) in Streptomyces avermitilis (strain ATCC 31267 / DSM 46492 / JCM 5070 / NBRC 14893 / NCIMB 12804 / NRRL 8165 / MA-4680).
